Regulon: BPSL1304 regulon
Species: Burkholderia mallei ATCC 23344
Database: RegPrecise 3
Biological process: Sugar utilization
Regulator family: LacI
Regulator locus tag: BMA3070
Regulog: BPSL1304 - Burkholderia
Regulator type: Transcription factor
Regulation mode: repressor
Size: 6 genes in 2 operons
Method: comparative genomics reconstruction; positions are relative to the first gene's start codon

Regulated operons:
Operon RSc1793-RSc1794-RSc1795
  Site: CGACGAAAACGTTTACATCG at -205 (score 6.5)
  RSc1793 (BMA3075): Predicted sugar ABC transporter, permease protein 2
  RSc1794 (BMA3076): Predicted sugar ABC transporter, ATP-binding protein
  RSc1795 (BMA3077): 3',5'-cyclic-nucleotide phosphodiesterase (EC 3.1.4.17)
Operon BPSL1304-RSc1791-RSc1792
  Site: CGACGAAAACGTTTACACGC at -36 (score 6)
  BPSL1304 (BMA3070): Predicted sugar utilization transcriptional regulator, LacI family
  RSc1791 (BMA3071): Predicted sugar ABC transporter, substrate-binding protein
  RSc1792 (BMA3072): Predicted sugar ABC transporter, permease protein 1
